Pathway figure: DNA Sensing in the Innate Immune Response
Paper: DNA Sensing in the Innate Immune Response. Benoit Briard, et al. Physiology (Bethesda). 2020 Mar 1;35(2):112-124. PMC7276919, FIGURE 1
Automatic matches of the figure's words to Homo sapiens gene names (unchecked): TLR9, MAP1LC3A, ATG5, CHUK, TRAF3, MYD88, IRF7, TRAF6, IKBKG, IRF1, IKBKB, NFKB1, NFKB2, REL, RELA, RELB, SGCG, IFNA1, IFNA2, IFNA4, IFNA5, IFNA7, IFNA8, IFNA17, IFNB1, IFNA6, IFNA10, IFNA13, IFNA14, IFNA16, IFNA21, IFNW1, IFNK, IRAK1, IRAK4, TLR1, TLR3, TLR4, TLR5, TLR6, TLR8, TLR2, TLR7, TLR10

Caption: Toll-like receptor 9, a founding dsDNA sensor mediating type I IFN signalingThe Toll-like receptor 9 (TLR9) receptor is cleaved inside the endolysosome, where the LRR domain composed of NH2- (N-term) and COOH-terminal (C-term) ectodomains is required for CpG-DNA binding, receptor oligomerization, and signal transduction. The TIR domain of dimerized TLR9 recruits the MyD88 adaptor protein. This recruitment induces IRAK4/IRAK1/TRAF3/IKKα complex formation, and the LC3-TLR9 interaction serves as an anchor to activate IRF7 and type I IFN expression. A second pathway downstream of TLR9 leads to a MyD88-IRF1 interaction that facilitates the nuclear translocation of IRF1 and expression of IFN-inducible genes. Finally, TLR9 activation with CpG-DNA activates the NF-κB pathway and proinflammatory cytokine release.
